Genome-Wide CRISPR/Cas9 Library Screening Identified that DUSP4 Deficiency Induces Lenvatinib Resistance in Hepatocellular Carcinoma
Genome-Wide CRISPR/Cas9 Library Screening Identified that DUSP4 Deficiency Induces Lenvatinib Resistance in Hepatocellular Carcinoma. Shanzhou Huang, et al. Int J Biol Sci. 2022;18(11):4357-4371. PMC9295068, F9

DUSP4 deficiency results in ERK activation leading to Lenvatinib resistance. (A) In normal HCC cells, receptor tyrosine kinases (RTKs) activate RAS-RAF to enhance phosphorylation of MEK and ERK1/2, leading to cancer progression. (B) Lenvatinib resistance was accompanied with DUSP4 downregulation, accounting for the activation of the MAPK/ERK pathway, which resulted in enhanced cell migration, proliferation, survival and inhibited cell death. The inhibition of MEK by Selumetinib enhanced treatment sensitivity to Lenvatinib in DUSP4 deficiency HCC.

Candidate Homo sapiens genes, from OCR of the figure and alias matching: HYCC1, KRAS, HRAS, NRAS, ZHX2, ARAF, BRAF, RAF1, MAP2K7, MAP2K1, MAP2K2, EPHB2, MAPK1, MAPK3, DUSP4
